Reaction: glyceraldehyde 3-phosphate (MNXM1372044) = 2 H(+) (MNXM1) + dihydroxyacetone phosphate (MNXM77)
Mass and charge balanced.
Compounds:
- glyceraldehyde 3-phosphate (MNXM1372044; chebi:17138), C3H7O6P, charge 0, SMILES O=CC(O)COP(=O)(O)O
- H(+) (MNXM1; mnx:PROTON), H, charge 1, SMILES [H+]
- dihydroxyacetone phosphate (MNXM77; chebi:57642), C3H5O6P, charge -2, SMILES O=C(CO)COP(=O)([O-])[O-]

The same reaction in each source database:
- BiGG: Glyceraldehyde 3-phosphate = Dihydroxyacetone phosphate
- BiGG: Dihydroxyacetone phosphate = Glyceraldehyde 3-phosphate

Names: Triose-phosphate isomerase; Triose-phosphate isomerase mitochondria; Triose-phosphateisomerase,glycosome; Triosephosphate isomerase; triose-phosphate isomerase
EC numbers: 5.3.1.1 (triose-phosphate isomerase)
Source identifiers: BiGG TPI, BiGG TPI_m, BiGG TPIg, BiGG TPIh
MetaNetX MNXR146573
